Taz1p (UniProt N1NWI7) (part 26 of 35)

Organism: Saccharomyces cerevisiae S288C

Metabolites:
CL(10:0/16:1(9Z)/18:1(11Z)/26:1(9Z)); CL(10:0/16:1(9Z)/18:1(11Z)/28:0); CL(10:0/16:1(9Z)/18:1(11Z)/28:1(11Z)); CL(10:0/16:1(9Z)/18:1(11Z)/28:1(9Z)); CL(10:0/16:1(9Z)/18:1(9Z)/18:1(11Z)); CL(10:0/16:1(9Z)/18:1(9Z)/18:1(9Z)); CL(10:0/16:1(9Z)/18:1(9Z)/20:0); CL(10:0/16:1(9Z)/18:1(9Z)/20:1(11Z)); CL(10:0/16:1(9Z)/18:1(9Z)/20:1(13Z)); CL(10:0/16:1(9Z)/18:1(9Z)/22:0); CL(10:0/16:1(9Z)/18:1(9Z)/22:1(11Z)); CL(10:0/16:1(9Z)/18:1(9Z)/22:1(9Z)); CL(10:0/16:1(9Z)/18:1(9Z)/24:0); CL(10:0/16:1(9Z)/18:1(9Z)/24:1(11Z)); CL(10:0/16:1(9Z)/18:1(9Z)/24:1(9Z)); CL(10:0/16:1(9Z)/18:1(9Z)/26:0); CL(10:0/16:1(9Z)/18:1(9Z)/26:1(11Z)); CL(10:0/16:1(9Z)/18:1(9Z)/26:1(9Z)); CL(10:0/16:1(9Z)/18:1(9Z)/28:0); CL(10:0/16:1(9Z)/18:1(9Z)/28:1(11Z)); CL(10:0/16:1(9Z)/18:1(9Z)/28:1(9Z)); CL(10:0/16:1(9Z)/20:0/20:0); CL(10:0/16:1(9Z)/20:0/20:1(11Z)); CL(10:0/16:1(9Z)/20:0/20:1(13Z)); CL(10:0/16:1(9Z)/20:0/22:0); CL(10:0/16:1(9Z)/20:0/22:1(11Z)); CL(10:0/16:1(9Z)/20:0/22:1(9Z)); CL(10:0/16:1(9Z)/20:0/24:0); CL(10:0/16:1(9Z)/20:0/24:1(11Z)); CL(10:0/16:1(9Z)/20:0/24:1(9Z)); CL(10:0/16:1(9Z)/20:0/26:0); CL(10:0/16:1(9Z)/20:0/26:1(11Z)); CL(10:0/16:1(9Z)/20:0/26:1(9Z)); CL(10:0/16:1(9Z)/20:1(11Z)/20:1(11Z)); CL(10:0/16:1(9Z)/20:1(11Z)/20:1(13Z)); CL(10:0/16:1(9Z)/20:1(11Z)/22:0); CL(10:0/16:1(9Z)/20:1(11Z)/22:1(11Z)); CL(10:0/16:1(9Z)/20:1(11Z)/22:1(9Z)); CL(10:0/16:1(9Z)/20:1(11Z)/24:0); CL(10:0/16:1(9Z)/20:1(11Z)/24:1(11Z)); CL(10:0/16:1(9Z)/20:1(11Z)/24:1(9Z)); CL(10:0/16:1(9Z)/20:1(11Z)/26:0); CL(10:0/16:1(9Z)/20:1(11Z)/26:1(11Z)); CL(10:0/16:1(9Z)/20:1(11Z)/26:1(9Z)); CL(10:0/16:1(9Z)/20:1(13Z)/20:1(11Z)); CL(10:0/16:1(9Z)/20:1(13Z)/20:1(13Z)); CL(10:0/16:1(9Z)/20:1(13Z)/22:0); CL(10:0/16:1(9Z)/20:1(13Z)/22:1(11Z)); CL(10:0/16:1(9Z)/20:1(13Z)/22:1(9Z)); CL(10:0/16:1(9Z)/20:1(13Z)/24:0); CL(10:0/16:1(9Z)/20:1(13Z)/24:1(11Z)); CL(10:0/16:1(9Z)/20:1(13Z)/24:1(9Z)); CL(10:0/16:1(9Z)/20:1(13Z)/26:0); CL(10:0/16:1(9Z)/20:1(13Z)/26:1(11Z)); CL(10:0/16:1(9Z)/20:1(13Z)/26:1(9Z)); CL(10:0/16:1(9Z)/22:0/22:0); CL(10:0/16:1(9Z)/22:0/22:1(11Z)); CL(10:0/16:1(9Z)/22:0/22:1(9Z)); CL(10:0/16:1(9Z)/22:0/24:0); CL(10:0/16:1(9Z)/22:0/24:1(11Z)); CL(10:0/16:1(9Z)/22:0/24:1(9Z)); CL(10:0/16:1(9Z)/22:1(11Z)/22:1(11Z)); CL(10:0/16:1(9Z)/22:1(11Z)/22:1(9Z)); CL(10:0/16:1(9Z)/22:1(11Z)/24:0); CL(10:0/16:1(9Z)/22:1(11Z)/24:1(11Z)); CL(10:0/16:1(9Z)/22:1(11Z)/24:1(9Z)); CL(10:0/16:1(9Z)/22:1(9Z)/22:1(11Z)); CL(10:0/16:1(9Z)/22:1(9Z)/22:1(9Z)); CL(10:0/16:1(9Z)/22:1(9Z)/24:0); CL(10:0/16:1(9Z)/22:1(9Z)/24:1(11Z)); CL(10:0/16:1(9Z)/22:1(9Z)/24:1(9Z)); CL(10:0/16:1(9Z)/23:1(11Z)/23:1(11Z)); CL(10:0/16:1(9Z)/23:1(11Z)/23:1(9Z)); CL(10:0/16:1(9Z)/23:1(9Z)/23:1(11Z)); CL(10:0/16:1(9Z)/23:1(9Z)/23:1(9Z)); CL(10:0/18:0/18:0/18:0); CL(10:0/18:0/18:0/18:1(11Z)); CL(10:0/18:0/18:0/18:1(9Z)); CL(10:0/18:0/18:0/20:0); CL(10:0/18:0/18:0/20:1(11Z)); CL(10:0/18:0/18:0/20:1(13Z)); CL(10:0/18:0/18:0/22:0); CL(10:0/18:0/18:0/22:1(11Z)); CL(10:0/18:0/18:0/22:1(9Z)); CL(10:0/18:0/18:0/24:0); CL(10:0/18:0/18:0/24:1(11Z)); CL(10:0/18:0/18:0/24:1(9Z)); CL(10:0/18:0/18:0/26:0); CL(10:0/18:0/18:0/26:1(11Z)); CL(10:0/18:0/18:0/26:1(9Z)); CL(10:0/18:0/18:1(11Z)/18:1(11Z)); CL(10:0/18:0/18:1(11Z)/18:1(9Z)); CL(10:0/18:0/18:1(11Z)/20:0); CL(10:0/18:0/18:1(11Z)/20:1(11Z)); CL(10:0/18:0/18:1(11Z)/20:1(13Z)); CL(10:0/18:0/18:1(11Z)/22:0); CL(10:0/18:0/18:1(11Z)/22:1(11Z)); CL(10:0/18:0/18:1(11Z)/22:1(9Z)); CL(10:0/18:0/18:1(11Z)/24:0); CL(10:0/18:0/18:1(11Z)/24:1(11Z)); CL(10:0/18:0/18:1(11Z)/24:1(9Z)); CL(10:0/18:0/18:1(11Z)/26:0); CL(10:0/18:0/18:1(11Z)/26:1(11Z)); CL(10:0/18:0/18:1(11Z)/26:1(9Z)); CL(10:0/18:0/18:1(9Z)/18:1(11Z)); CL(10:0/18:0/18:1(9Z)/18:1(9Z)); CL(10:0/18:0/18:1(9Z)/20:0); CL(10:0/18:0/18:1(9Z)/20:1(11Z)); CL(10:0/18:0/18:1(9Z)/20:1(13Z)); CL(10:0/18:0/18:1(9Z)/22:0); CL(10:0/18:0/18:1(9Z)/22:1(11Z)); CL(10:0/18:0/18:1(9Z)/22:1(9Z)); CL(10:0/18:0/18:1(9Z)/24:0); CL(10:0/18:0/18:1(9Z)/24:1(11Z)); CL(10:0/18:0/18:1(9Z)/24:1(9Z)); CL(10:0/18:0/18:1(9Z)/26:0); CL(10:0/18:0/18:1(9Z)/26:1(11Z)); CL(10:0/18:0/18:1(9Z)/26:1(9Z)); CL(10:0/18:0/20:0/20:0); CL(10:0/18:0/20:0/20:1(11Z)); CL(10:0/18:0/20:0/20:1(13Z)); CL(10:0/18:0/20:0/22:0); CL(10:0/18:0/20:0/22:1(11Z)); CL(10:0/18:0/20:0/22:1(9Z)); CL(10:0/18:0/20:0/24:0); CL(10:0/18:0/20:0/24:1(11Z)); CL(10:0/18:0/20:0/24:1(9Z)); CL(10:0/18:0/20:1(11Z)/20:1(11Z)); CL(10:0/18:0/20:1(11Z)/20:1(13Z)); CL(10:0/18:0/20:1(11Z)/22:0); CL(10:0/18:0/20:1(11Z)/22:1(11Z)); CL(10:0/18:0/20:1(11Z)/22:1(9Z)); CL(10:0/18:0/20:1(11Z)/24:0); CL(10:0/18:0/20:1(11Z)/24:1(11Z)); CL(10:0/18:0/20:1(11Z)/24:1(9Z)); CL(10:0/18:0/20:1(13Z)/20:1(11Z)); CL(10:0/18:0/20:1(13Z)/20:1(13Z)); CL(10:0/18:0/20:1(13Z)/22:0); CL(10:0/18:0/20:1(13Z)/22:1(11Z)); CL(10:0/18:0/20:1(13Z)/22:1(9Z)); CL(10:0/18:0/20:1(13Z)/24:0); CL(10:0/18:0/20:1(13Z)/24:1(11Z)); CL(10:0/18:0/20:1(13Z)/24:1(9Z)); CL(10:0/18:0/22:0/22:0); CL(10:0/18:0/22:0/22:1(11Z)); CL(10:0/18:0/22:0/22:1(9Z)); CL(10:0/18:0/22:1(11Z)/22:1(11Z)); CL(10:0/18:0/22:1(11Z)/22:1(9Z)); CL(10:0/18:0/22:1(9Z)/22:1(11Z)); CL(10:0/18:0/22:1(9Z)/22:1(9Z)); CL(10:0/18:1(11Z)/18:1(11Z)/18:1(11Z)); CL(10:0/18:1(11Z)/18:1(11Z)/18:1(9Z)); CL(10:0/18:1(11Z)/18:1(11Z)/20:0); CL(10:0/18:1(11Z)/18:1(11Z)/20:1(11Z)); CL(10:0/18:1(11Z)/18:1(11Z)/20:1(13Z)); CL(10:0/18:1(11Z)/18:1(11Z)/22:0); CL(10:0/18:1(11Z)/18:1(11Z)/22:1(11Z)); CL(10:0/18:1(11Z)/18:1(11Z)/22:1(9Z)); CL(10:0/18:1(11Z)/18:1(11Z)/24:0); CL(10:0/18:1(11Z)/18:1(11Z)/24:1(11Z)); CL(10:0/18:1(11Z)/18:1(11Z)/24:1(9Z)); CL(10:0/18:1(11Z)/18:1(11Z)/26:0); CL(10:0/18:1(11Z)/18:1(11Z)/26:1(11Z)); CL(10:0/18:1(11Z)/18:1(11Z)/26:1(9Z)); CL(10:0/18:1(11Z)/18:1(9Z)/18:1(11Z)); CL(10:0/18:1(11Z)/18:1(9Z)/18:1(9Z)); CL(10:0/18:1(11Z)/18:1(9Z)/20:0); CL(10:0/18:1(11Z)/18:1(9Z)/20:1(11Z)); CL(10:0/18:1(11Z)/18:1(9Z)/20:1(13Z)); CL(10:0/18:1(11Z)/18:1(9Z)/22:0); CL(10:0/18:1(11Z)/18:1(9Z)/22:1(11Z)); CL(10:0/18:1(11Z)/18:1(9Z)/22:1(9Z)); CL(10:0/18:1(11Z)/18:1(9Z)/24:0); CL(10:0/18:1(11Z)/18:1(9Z)/24:1(11Z)); CL(10:0/18:1(11Z)/18:1(9Z)/24:1(9Z)); CL(10:0/18:1(11Z)/18:1(9Z)/26:0); CL(10:0/18:1(11Z)/18:1(9Z)/26:1(11Z)); CL(10:0/18:1(11Z)/18:1(9Z)/26:1(9Z)); CL(10:0/18:1(11Z)/20:0/20:0); CL(10:0/18:1(11Z)/20:0/20:1(11Z)); CL(10:0/18:1(11Z)/20:0/20:1(13Z)); CL(10:0/18:1(11Z)/20:0/22:0); CL(10:0/18:1(11Z)/20:0/22:1(11Z)); CL(10:0/18:1(11Z)/20:0/22:1(9Z)); CL(10:0/18:1(11Z)/20:0/24:0); CL(10:0/18:1(11Z)/20:0/24:1(11Z)); CL(10:0/18:1(11Z)/20:0/24:1(9Z)); CL(10:0/18:1(11Z)/20:1(11Z)/20:1(11Z)); CL(10:0/18:1(11Z)/20:1(11Z)/20:1(13Z)); CL(10:0/18:1(11Z)/20:1(11Z)/22:0); CL(10:0/18:1(11Z)/20:1(11Z)/22:1(11Z)); CL(10:0/18:1(11Z)/20:1(11Z)/22:1(9Z)); CL(10:0/18:1(11Z)/20:1(11Z)/24:0); CL(10:0/18:1(11Z)/20:1(11Z)/24:1(11Z)); CL(10:0/18:1(11Z)/20:1(11Z)/24:1(9Z)); CL(10:0/18:1(11Z)/20:1(13Z)/20:1(11Z)); CL(10:0/18:1(11Z)/20:1(13Z)/20:1(13Z)); CL(10:0/18:1(11Z)/20:1(13Z)/22:0); CL(10:0/18:1(11Z)/20:1(13Z)/22:1(11Z)); CL(10:0/18:1(11Z)/20:1(13Z)/22:1(9Z)); CL(10:0/18:1(11Z)/20:1(13Z)/24:0); CL(10:0/18:1(11Z)/20:1(13Z)/24:1(11Z)); CL(10:0/18:1(11Z)/20:1(13Z)/24:1(9Z)); CL(10:0/18:1(11Z)/22:0/22:0); CL(10:0/18:1(11Z)/22:0/22:1(11Z)); CL(10:0/18:1(11Z)/22:0/22:1(9Z)); CL(10:0/18:1(11Z)/22:1(11Z)/22:1(11Z)); CL(10:0/18:1(11Z)/22:1(11Z)/22:1(9Z)); CL(10:0/18:1(11Z)/22:1(9Z)/22:1(11Z)); CL(10:0/18:1(11Z)/22:1(9Z)/22:1(9Z)); CL(10:0/18:1(9Z)/18:1(11Z)/18:1(11Z)); CL(10:0/18:1(9Z)/18:1(11Z)/18:1(9Z)); CL(10:0/18:1(9Z)/18:1(11Z)/20:0); CL(10:0/18:1(9Z)/18:1(11Z)/20:1(11Z)); CL(10:0/18:1(9Z)/18:1(11Z)/20:1(13Z)); CL(10:0/18:1(9Z)/18:1(11Z)/22:0); CL(10:0/18:1(9Z)/18:1(11Z)/22:1(11Z)); CL(10:0/18:1(9Z)/18:1(11Z)/22:1(9Z)); CL(10:0/18:1(9Z)/18:1(11Z)/24:0); CL(10:0/18:1(9Z)/18:1(11Z)/24:1(11Z)); CL(10:0/18:1(9Z)/18:1(11Z)/24:1(9Z)); CL(10:0/18:1(9Z)/18:1(11Z)/26:0); CL(10:0/18:1(9Z)/18:1(11Z)/26:1(11Z)); CL(10:0/18:1(9Z)/18:1(11Z)/26:1(9Z)); CL(10:0/18:1(9Z)/18:1(9Z)/18:1(11Z)); CL(10:0/18:1(9Z)/18:1(9Z)/18:1(9Z)); CL(10:0/18:1(9Z)/18:1(9Z)/20:0); CL(10:0/18:1(9Z)/18:1(9Z)/20:1(11Z)); CL(10:0/18:1(9Z)/18:1(9Z)/20:1(13Z)); CL(10:0/18:1(9Z)/18:1(9Z)/22:0); CL(10:0/18:1(9Z)/18:1(9Z)/22:1(11Z)); CL(10:0/18:1(9Z)/18:1(9Z)/22:1(9Z)); CL(10:0/18:1(9Z)/18:1(9Z)/24:0); CL(10:0/18:1(9Z)/18:1(9Z)/24:1(11Z)); CL(10:0/18:1(9Z)/18:1(9Z)/24:1(9Z)); CL(10:0/18:1(9Z)/18:1(9Z)/26:0); CL(10:0/18:1(9Z)/18:1(9Z)/26:1(11Z)); CL(10:0/18:1(9Z)/18:1(9Z)/26:1(9Z)); CL(10:0/18:1(9Z)/20:0/20:0); CL(10:0/18:1(9Z)/20:0/20:1(11Z)); CL(10:0/18:1(9Z)/20:0/20:1(13Z)); CL(10:0/18:1(9Z)/20:0/22:0); CL(10:0/18:1(9Z)/20:0/22:1(11Z)); CL(10:0/18:1(9Z)/20:0/22:1(9Z)); CL(10:0/18:1(9Z)/20:0/24:0); CL(10:0/18:1(9Z)/20:0/24:1(11Z)); CL(10:0/18:1(9Z)/20:0/24:1(9Z)); CL(10:0/18:1(9Z)/20:1(11Z)/20:1(11Z)); CL(10:0/18:1(9Z)/20:1(11Z)/20:1(13Z)); CL(10:0/18:1(9Z)/20:1(11Z)/22:0); CL(10:0/18:1(9Z)/20:1(11Z)/22:1(11Z)); CL(10:0/18:1(9Z)/20:1(11Z)/22:1(9Z)); CL(10:0/18:1(9Z)/20:1(11Z)/24:0); CL(10:0/18:1(9Z)/20:1(11Z)/24:1(11Z)); CL(10:0/18:1(9Z)/20:1(11Z)/24:1(9Z)); CL(10:0/18:1(9Z)/20:1(13Z)/20:1(11Z)); CL(10:0/18:1(9Z)/20:1(13Z)/20:1(13Z)); CL(10:0/18:1(9Z)/20:1(13Z)/22:0); CL(10:0/18:1(9Z)/20:1(13Z)/22:1(11Z)); CL(10:0/18:1(9Z)/20:1(13Z)/22:1(9Z)); CL(10:0/18:1(9Z)/20:1(13Z)/24:0); CL(10:0/18:1(9Z)/20:1(13Z)/24:1(11Z)); CL(10:0/18:1(9Z)/20:1(13Z)/24:1(9Z)); CL(10:0/18:1(9Z)/22:0/22:0); CL(10:0/18:1(9Z)/22:0/22:1(11Z)); CL(10:0/18:1(9Z)/22:0/22:1(9Z)); CL(10:0/18:1(9Z)/22:1(11Z)/22:1(11Z)); CL(10:0/18:1(9Z)/22:1(11Z)/22:1(9Z)); CL(10:0/18:1(9Z)/22:1(9Z)/22:1(11Z)); CL(10:0/18:1(9Z)/22:1(9Z)/22:1(9Z)); CL(10:0/20:0/10:0/20:0); CL(10:0/20:0/20:0/20:0); CL(10:0/20:0/20:0/20:1(11Z)); CL(10:0/20:0/20:0/20:1(13Z)); CL(10:0/20:0/20:0/22:0); CL(10:0/20:0/20:0/22:1(11Z)); CL(10:0/20:0/20:0/22:1(9Z)); CL(10:0/20:0/20:1(11Z)/20:1(11Z)); CL(10:0/20:0/20:1(11Z)/20:1(13Z)); CL(10:0/20:0/20:1(11Z)/22:0); CL(10:0/20:0/20:1(11Z)/22:1(11Z)); CL(10:0/20:0/20:1(11Z)/22:1(9Z)); CL(10:0/20:0/20:1(13Z)/20:1(11Z)); CL(10:0/20:0/20:1(13Z)/20:1(13Z)); CL(10:0/20:0/20:1(13Z)/22:0); CL(10:0/20:0/20:1(13Z)/22:1(11Z)); CL(10:0/20:0/20:1(13Z)/22:1(9Z)); CL(10:0/20:1(11Z)/10:0/20:1(11Z)); CL(10:0/20:1(11Z)/10:0/20:1(13Z)); CL(10:0/20:1(11Z)/20:1(11Z)/20:1(11Z)); CL(10:0/20:1(11Z)/20:1(11Z)/20:1(13Z)); CL(10:0/20:1(11Z)/20:1(11Z)/22:0); CL(10:0/20:1(11Z)/20:1(11Z)/22:1(11Z)); CL(10:0/20:1(11Z)/20:1(11Z)/22:1(9Z)); CL(10:0/20:1(11Z)/20:1(13Z)/20:1(11Z)); CL(10:0/20:1(11Z)/20:1(13Z)/20:1(13Z)); CL(10:0/20:1(11Z)/20:1(13Z)/22:0); CL(10:0/20:1(11Z)/20:1(13Z)/22:1(11Z)); CL(10:0/20:1(11Z)/20:1(13Z)/22:1(9Z)); CL(10:0/20:1(13Z)/10:0/20:1(11Z)); CL(10:0/20:1(13Z)/10:0/20:1(13Z)); CL(10:0/20:1(13Z)/20:1(11Z)/20:1(11Z)); CL(10:0/20:1(13Z)/20:1(11Z)/20:1(13Z)); CL(10:0/20:1(13Z)/20:1(11Z)/22:0); CL(10:0/20:1(13Z)/20:1(11Z)/22:1(11Z)); CL(10:0/20:1(13Z)/20:1(11Z)/22:1(9Z)); CL(10:0/20:1(13Z)/20:1(13Z)/20:1(11Z)); CL(10:0/20:1(13Z)/20:1(13Z)/20:1(13Z)); CL(10:0/20:1(13Z)/20:1(13Z)/22:0); CL(10:0/20:1(13Z)/20:1(13Z)/22:1(11Z)); CL(10:0/20:1(13Z)/20:1(13Z)/22:1(9Z)); CL(10:0/22:0/10:0/22:0); CL(10:0/22:1(11Z)/10:0/22:1(11Z)); CL(10:0/22:1(11Z)/10:0/22:1(9Z)); CL(10:0/22:1(9Z)/10:0/22:1(11Z)); CL(10:0/22:1(9Z)/10:0/22:1(9Z)); CL(10:0/23:1(11Z)/10:0/23:1(11Z)); CL(10:0/23:1(11Z)/10:0/23:1(9Z)); CL(10:0/23:1(9Z)/10:0/23:1(11Z)); CL(10:0/23:1(9Z)/10:0/23:1(9Z)); CL(10:0/24:0/10:0/24:0); CL(10:0/24:1(11Z)/10:0/24:1(11Z)); CL(10:0/24:1(11Z)/10:0/24:1(9Z)); CL(10:0/24:1(9Z)/10:0/24:1(11Z)); CL(10:0/24:1(9Z)/10:0/24:1(9Z)); CL(10:0/25:0/10:0/25:0); CL(10:0/25:1(11Z)/10:0/25:1(11Z)); CL(10:0/25:1(11Z)/10:0/25:1(9Z)); CL(10:0/25:1(9Z)/10:0/25:1(11Z)); CL(10:0/25:1(9Z)/10:0/25:1(9Z)); CL(10:0/26:0/10:0/26:0); CL(10:0/26:1(11Z)/10:0/26:1(11Z)); CL(10:0/26:1(11Z)/10:0/26:1(9Z)); CL(10:0/26:1(9Z)/10:0/26:1(11Z)); CL(10:0/26:1(9Z)/10:0/26:1(9Z)); CL(12:0/12:0/12:0/22:0); CL(12:0/12:0/12:0/24:0); CL(12:0/12:0/12:0/24:1(11Z)); CL(12:0/12:0/12:0/24:1(9Z)); CL(12:0/12:0/12:0/26:0); CL(12:0/12:0/12:0/26:1(11Z)); CL(12:0/12:0/12:0/26:1(9Z)); CL(12:0/12:0/12:0/28:0); CL(12:0/12:0/12:0/28:1(11Z)); CL(12:0/12:0/12:0/28:1(9Z)); CL(12:0/12:0/12:0/30:0); CL(12:0/12:0/14:0/20:0); CL(12:0/12:0/14:0/22:0); CL(12:0/12:0/14:0/22:1(11Z)); CL(12:0/12:0/14:0/22:1(9Z)); CL(12:0/12:0/14:0/24:0); CL(12:0/12:0/14:0/24:1(11Z)); CL(12:0/12:0/14:0/24:1(9Z)); CL(12:0/12:0/14:0/26:0); CL(12:0/12:0/14:0/26:1(11Z)); CL(12:0/12:0/14:0/26:1(9Z)); CL(12:0/12:0/14:0/28:0); CL(12:0/12:0/14:0/28:1(11Z)); CL(12:0/12:0/14:0/28:1(9Z)); CL(12:0/12:0/14:0/30:0); CL(12:0/12:0/14:1(11Z)/22:0); CL(12:0/12:0/14:1(11Z)/22:1(11Z)); CL(12:0/12:0/14:1(11Z)/22:1(9Z)); CL(12:0/12:0/14:1(11Z)/24:0); CL(12:0/12:0/14:1(11Z)/24:1(11Z)); CL(12:0/12:0/14:1(11Z)/24:1(9Z)); CL(12:0/12:0/14:1(11Z)/26:0); CL(12:0/12:0/14:1(11Z)/26:1(11Z)); CL(12:0/12:0/14:1(11Z)/26:1(9Z)); CL(12:0/12:0/14:1(11Z)/28:0); CL(12:0/12:0/14:1(11Z)/28:1(11Z)); CL(12:0/12:0/14:1(11Z)/28:1(9Z)); CL(12:0/12:0/14:1(11Z)/30:0); CL(12:0/12:0/14:1(9Z)/22:0); CL(12:0/12:0/14:1(9Z)/22:1(11Z)); CL(12:0/12:0/14:1(9Z)/22:1(9Z)); CL(12:0/12:0/14:1(9Z)/24:0); CL(12:0/12:0/14:1(9Z)/24:1(11Z)); CL(12:0/12:0/14:1(9Z)/24:1(9Z)); CL(12:0/12:0/14:1(9Z)/26:0); CL(12:0/12:0/14:1(9Z)/26:1(11Z)); CL(12:0/12:0/14:1(9Z)/26:1(9Z)); CL(12:0/12:0/14:1(9Z)/28:0); CL(12:0/12:0/14:1(9Z)/28:1(11Z)); CL(12:0/12:0/14:1(9Z)/28:1(9Z)); CL(12:0/12:0/14:1(9Z)/30:0); CL(12:0/12:0/15:0/23:1(11Z)); CL(12:0/12:0/15:0/23:1(9Z)); CL(12:0/12:0/15:0/25:0); CL(12:0/12:0/15:0/25:1(11Z)); CL(12:0/12:0/15:0/25:1(9Z)); CL(12:0/12:0/15:0/27:0); CL(12:0/12:0/15:0/27:1(11Z)); CL(12:0/12:0/15:0/27:1(9Z)); CL(12:0/12:0/15:0/29:0); CL(12:0/12:0/15:1(11Z)/23:1(11Z)); CL(12:0/12:0/15:1(11Z)/23:1(9Z)); CL(12:0/12:0/15:1(11Z)/25:0); CL(12:0/12:0/15:1(11Z)/25:1(11Z)); CL(12:0/12:0/15:1(11Z)/25:1(9Z)); CL(12:0/12:0/15:1(11Z)/27:0); CL(12:0/12:0/15:1(11Z)/27:1(11Z)); CL(12:0/12:0/15:1(11Z)/27:1(9Z)); CL(12:0/12:0/15:1(11Z)/29:0); CL(12:0/12:0/15:1(9Z)/23:1(11Z)); CL(12:0/12:0/15:1(9Z)/23:1(9Z)); CL(12:0/12:0/15:1(9Z)/25:0); CL(12:0/12:0/15:1(9Z)/25:1(11Z)); CL(12:0/12:0/15:1(9Z)/25:1(9Z)); CL(12:0/12:0/15:1(9Z)/27:0); CL(12:0/12:0/15:1(9Z)/27:1(11Z)); CL(12:0/12:0/15:1(9Z)/27:1(9Z)); CL(12:0/12:0/15:1(9Z)/29:0); CL(12:0/12:0/16:0/18:0); CL(12:0/12:0/16:0/20:0); CL(12:0/12:0/16:0/20:1(11Z)); CL(12:0/12:0/16:0/20:1(13Z)); CL(12:0/12:0/16:0/22:0); CL(12:0/12:0/16:0/22:1(11Z)); CL(12:0/12:0/16:0/22:1(9Z)); CL(12:0/12:0/16:0/24:0); CL(12:0/12:0/16:0/24:1(11Z)); CL(12:0/12:0/16:0/24:1(9Z)); CL(12:0/12:0/16:0/26:0); CL(12:0/12:0/16:0/26:1(11Z)); CL(12:0/12:0/16:0/26:1(9Z)); CL(12:0/12:0/16:0/28:0); CL(12:0/12:0/16:0/28:1(11Z)); CL(12:0/12:0/16:0/28:1(9Z)); CL(12:0/12:0/16:0/30:0); CL(12:0/12:0/16:1(11Z)/20:0); CL(12:0/12:0/16:1(11Z)/20:1(11Z)); CL(12:0/12:0/16:1(11Z)/20:1(13Z)); CL(12:0/12:0/16:1(11Z)/22:0); CL(12:0/12:0/16:1(11Z)/22:1(11Z)); CL(12:0/12:0/16:1(11Z)/22:1(9Z)); CL(12:0/12:0/16:1(11Z)/24:0); CL(12:0/12:0/16:1(11Z)/24:1(11Z)); CL(12:0/12:0/16:1(11Z)/24:1(9Z)); CL(12:0/12:0/16:1(11Z)/26:0); CL(12:0/12:0/16:1(11Z)/26:1(11Z)); CL(12:0/12:0/16:1(11Z)/26:1(9Z)); CL(12:0/12:0/16:1(11Z)/28:0); CL(12:0/12:0/16:1(11Z)/28:1(11Z)); CL(12:0/12:0/16:1(11Z)/28:1(9Z)); CL(12:0/12:0/16:1(11Z)/30:0); CL(12:0/12:0/16:1(9Z)/20:0); CL(12:0/12:0/16:1(9Z)/20:1(11Z)); CL(12:0/12:0/16:1(9Z)/20:1(13Z)); CL(12:0/12:0/16:1(9Z)/22:0); CL(12:0/12:0/16:1(9Z)/22:1(11Z)); CL(12:0/12:0/16:1(9Z)/22:1(9Z)); CL(12:0/12:0/16:1(9Z)/24:0); CL(12:0/12:0/16:1(9Z)/24:1(11Z)); CL(12:0/12:0/16:1(9Z)/24:1(9Z)); CL(12:0/12:0/16:1(9Z)/26:0); CL(12:0/12:0/16:1(9Z)/26:1(11Z)); CL(12:0/12:0/16:1(9Z)/26:1(9Z)); CL(12:0/12:0/16:1(9Z)/28:0); CL(12:0/12:0/16:1(9Z)/28:1(11Z)); CL(12:0/12:0/16:1(9Z)/28:1(9Z)); CL(12:0/12:0/16:1(9Z)/30:0); CL(12:0/12:0/18:0/18:1(11Z)); CL(12:0/12:0/18:0/18:1(9Z)); CL(12:0/12:0/18:0/20:0); CL(12:0/12:0/18:0/20:1(11Z)); CL(12:0/12:0/18:0/20:1(13Z)); CL(12:0/12:0/18:0/22:0); CL(12:0/12:0/18:0/22:1(11Z)); CL(12:0/12:0/18:0/22:1(9Z)); CL(12:0/12:0/18:0/24:0); CL(12:0/12:0/18:0/24:1(11Z)); CL(12:0/12:0/18:0/24:1(9Z)); CL(12:0/12:0/18:0/26:0); CL(12:0/12:0/18:0/26:1(11Z)); CL(12:0/12:0/18:0/26:1(9Z)); CL(12:0/12:0/18:0/28:0); CL(12:0/12:0/18:0/28:1(11Z)); CL(12:0/12:0/18:0/28:1(9Z)); CL(12:0/12:0/18:0/30:0); CL(12:0/12:0/18:1(11Z)/20:0); CL(12:0/12:0/18:1(11Z)/20:1(11Z)); CL(12:0/12:0/18:1(11Z)/20:1(13Z)); CL(12:0/12:0/18:1(11Z)/22:0); CL(12:0/12:0/18:1(11Z)/22:1(11Z)); CL(12:0/12:0/18:1(11Z)/22:1(9Z)); CL(12:0/12:0/18:1(11Z)/24:0); CL(12:0/12:0/18:1(11Z)/24:1(11Z)); CL(12:0/12:0/18:1(11Z)/24:1(9Z)); CL(12:0/12:0/18:1(11Z)/26:0); CL(12:0/12:0/18:1(11Z)/26:1(11Z)); CL(12:0/12:0/18:1(11Z)/26:1(9Z)); CL(12:0/12:0/18:1(11Z)/28:0); CL(12:0/12:0/18:1(11Z)/28:1(11Z)); CL(12:0/12:0/18:1(11Z)/28:1(9Z)); CL(12:0/12:0/18:1(11Z)/30:0); CL(12:0/12:0/18:1(9Z)/20:0); CL(12:0/12:0/18:1(9Z)/20:1(11Z)); CL(12:0/12:0/18:1(9Z)/20:1(13Z)); CL(12:0/12:0/18:1(9Z)/22:0); CL(12:0/12:0/18:1(9Z)/22:1(11Z)); CL(12:0/12:0/18:1(9Z)/22:1(9Z)); CL(12:0/12:0/18:1(9Z)/24:0); CL(12:0/12:0/18:1(9Z)/24:1(11Z)); CL(12:0/12:0/18:1(9Z)/24:1(9Z)); CL(12:0/12:0/18:1(9Z)/26:0); CL(12:0/12:0/18:1(9Z)/26:1(11Z)); CL(12:0/12:0/18:1(9Z)/26:1(9Z)); CL(12:0/12:0/18:1(9Z)/28:0); CL(12:0/12:0/18:1(9Z)/28:1(11Z)); CL(12:0/12:0/18:1(9Z)/28:1(9Z)); CL(12:0/12:0/18:1(9Z)/30:0); CL(12:0/12:0/20:0/20:1(11Z)); CL(12:0/12:0/20:0/20:1(13Z)); CL(12:0/12:0/20:0/22:0); CL(12:0/12:0/20:0/22:1(11Z)); CL(12:0/12:0/20:0/22:1(9Z)); CL(12:0/12:0/20:0/24:0); CL(12:0/12:0/20:0/24:1(11Z)); CL(12:0/12:0/20:0/24:1(9Z)); CL(12:0/12:0/20:0/26:0); CL(12:0/12:0/20:0/26:1(11Z)); CL(12:0/12:0/20:0/26:1(9Z)); CL(12:0/12:0/20:0/28:0); CL(12:0/12:0/20:0/28:1(11Z)); CL(12:0/12:0/20:0/28:1(9Z)); CL(12:0/12:0/20:1(11Z)/22:0); CL(12:0/12:0/20:1(11Z)/22:1(11Z)); CL(12:0/12:0/20:1(11Z)/22:1(9Z)); CL(12:0/12:0/20:1(11Z)/24:0); CL(12:0/12:0/20:1(11Z)/24:1(11Z)); CL(12:0/12:0/20:1(11Z)/24:1(9Z)); CL(12:0/12:0/20:1(11Z)/26:0); CL(12:0/12:0/20:1(11Z)/26:1(11Z)); CL(12:0/12:0/20:1(11Z)/26:1(9Z)); CL(12:0/12:0/20:1(11Z)/28:0); CL(12:0/12:0/20:1(11Z)/28:1(11Z)); CL(12:0/12:0/20:1(11Z)/28:1(9Z)); CL(12:0/12:0/20:1(13Z)/22:0); CL(12:0/12:0/20:1(13Z)/22:1(11Z)); CL(12:0/12:0/20:1(13Z)/22:1(9Z)); CL(12:0/12:0/20:1(13Z)/24:0); CL(12:0/12:0/20:1(13Z)/24:1(11Z)); CL(12:0/12:0/20:1(13Z)/24:1(9Z)); CL(12:0/12:0/20:1(13Z)/26:0); CL(12:0/12:0/20:1(13Z)/26:1(11Z)); CL(12:0/12:0/20:1(13Z)/26:1(9Z)); CL(12:0/12:0/20:1(13Z)/28:0); CL(12:0/12:0/20:1(13Z)/28:1(11Z)); CL(12:0/12:0/20:1(13Z)/28:1(9Z)); CL(12:0/12:0/22:0/22:1(11Z)); CL(12:0/12:0/22:0/22:1(9Z)); CL(12:0/12:0/22:0/24:0); CL(12:0/12:0/22:0/24:1(11Z)); CL(12:0/12:0/22:0/24:1(9Z)); CL(12:0/12:0/22:0/26:0); CL(12:0/12:0/22:0/26:1(11Z)); CL(12:0/12:0/22:0/26:1(9Z)); CL(12:0/12:0/22:1(11Z)/24:0); CL(12:0/12:0/22:1(11Z)/24:1(11Z)); CL(12:0/12:0/22:1(11Z)/24:1(9Z)); CL(12:0/12:0/22:1(11Z)/26:0); CL(12:0/12:0/22:1(11Z)/26:1(11Z)); CL(12:0/12:0/22:1(11Z)/26:1(9Z)); CL(12:0/12:0/22:1(9Z)/24:0); CL(12:0/12:0/22:1(9Z)/24:1(11Z)); CL(12:0/12:0/22:1(9Z)/24:1(9Z)); CL(12:0/12:0/22:1(9Z)/26:0); CL(12:0/12:0/22:1(9Z)/26:1(11Z)); CL(12:0/12:0/22:1(9Z)/26:1(9Z)); CL(12:0/12:0/23:1(11Z)/25:0); CL(12:0/12:0/23:1(11Z)/25:1(11Z)); CL(12:0/12:0/23:1(11Z)/25:1(9Z)); CL(12:0/12:0/23:1(9Z)/25:0); CL(12:0/12:0/23:1(9Z)/25:1(11Z)); CL(12:0/12:0/23:1(9Z)/25:1(9Z)); CL(12:0/12:0/24:1(11Z)/24:0); CL(12:0/12:0/24:1(9Z)/24:0); CL(12:0/14:0/14:0/18:0); CL(12:0/14:0/14:0/20:0); CL(12:0/14:0/14:0/20:1(11Z)); CL(12:0/14:0/14:0/20:1(13Z)); CL(12:0/14:0/14:0/22:0); CL(12:0/14:0/14:0/22:1(11Z)); CL(12:0/14:0/14:0/22:1(9Z)); CL(12:0/14:0/14:0/24:0); CL(12:0/14:0/14:0/24:1(11Z)); CL(12:0/14:0/14:0/24:1(9Z)); CL(12:0/14:0/14:0/26:0); CL(12:0/14:0/14:0/26:1(11Z)); CL(12:0/14:0/14:0/26:1(9Z)); CL(12:0/14:0/14:0/28:0); CL(12:0/14:0/14:0/28:1(11Z)); CL(12:0/14:0/14:0/28:1(9Z)); CL(12:0/14:0/14:0/30:0); CL(12:0/14:0/14:1(11Z)/20:0); CL(12:0/14:0/14:1(11Z)/20:1(11Z)); CL(12:0/14:0/14:1(11Z)/20:1(13Z)); CL(12:0/14:0/14:1(11Z)/22:0); CL(12:0/14:0/14:1(11Z)/22:1(11Z)); CL(12:0/14:0/14:1(11Z)/22:1(9Z)); CL(12:0/14:0/14:1(11Z)/24:0); CL(12:0/14:0/14:1(11Z)/24:1(11Z)); CL(12:0/14:0/14:1(11Z)/24:1(9Z)); CL(12:0/14:0/14:1(11Z)/26:0); CL(12:0/14:0/14:1(11Z)/26:1(11Z)); CL(12:0/14:0/14:1(11Z)/26:1(9Z)); CL(12:0/14:0/14:1(11Z)/28:0); CL(12:0/14:0/14:1(11Z)/28:1(11Z)); CL(12:0/14:0/14:1(11Z)/28:1(9Z)); CL(12:0/14:0/14:1(11Z)/30:0); CL(12:0/14:0/14:1(9Z)/20:0); CL(12:0/14:0/14:1(9Z)/20:1(11Z)); CL(12:0/14:0/14:1(9Z)/20:1(13Z)); CL(12:0/14:0/14:1(9Z)/22:0); CL(12:0/14:0/14:1(9Z)/22:1(11Z)); CL(12:0/14:0/14:1(9Z)/22:1(9Z)); CL(12:0/14:0/14:1(9Z)/24:0); CL(12:0/14:0/14:1(9Z)/24:1(11Z)); CL(12:0/14:0/14:1(9Z)/24:1(9Z)); CL(12:0/14:0/14:1(9Z)/26:0); CL(12:0/14:0/14:1(9Z)/26:1(11Z)); CL(12:0/14:0/14:1(9Z)/26:1(9Z)); CL(12:0/14:0/14:1(9Z)/28:0); CL(12:0/14:0/14:1(9Z)/28:1(11Z)); CL(12:0/14:0/14:1(9Z)/28:1(9Z)); CL(12:0/14:0/14:1(9Z)/30:0); CL(12:0/14:0/15:0/23:1(11Z)); CL(12:0/14:0/15:0/23:1(9Z)); CL(12:0/14:0/15:0/25:0); CL(12:0/14:0/15:0/25:1(11Z)); CL(12:0/14:0/15:0/25:1(9Z)); CL(12:0/14:0/15:0/27:0); CL(12:0/14:0/15:0/27:1(11Z)); CL(12:0/14:0/15:0/27:1(9Z)); CL(12:0/14:0/15:0/29:0); CL(12:0/14:0/15:1(11Z)/23:1(11Z)); CL(12:0/14:0/15:1(11Z)/23:1(9Z)); CL(12:0/14:0/15:1(11Z)/25:0); CL(12:0/14:0/15:1(11Z)/25:1(11Z)); CL(12:0/14:0/15:1(11Z)/25:1(9Z)); CL(12:0/14:0/15:1(11Z)/27:0); CL(12:0/14:0/15:1(11Z)/27:1(11Z)); CL(12:0/14:0/15:1(11Z)/27:1(9Z)); CL(12:0/14:0/15:1(11Z)/29:0); CL(12:0/14:0/15:1(9Z)/23:1(11Z)); CL(12:0/14:0/15:1(9Z)/23:1(9Z)); CL(12:0/14:0/15:1(9Z)/25:0); CL(12:0/14:0/15:1(9Z)/25:1(11Z)); CL(12:0/14:0/15:1(9Z)/25:1(9Z)); CL(12:0/14:0/15:1(9Z)/27:0); CL(12:0/14:0/15:1(9Z)/27:1(11Z)); CL(12:0/14:0/15:1(9Z)/27:1(9Z)); CL(12:0/14:0/15:1(9Z)/29:0); CL(12:0/14:0/16:0/16:0); CL(12:0/14:0/16:0/18:0); CL(12:0/14:0/16:0/18:1(11Z)); CL(12:0/14:0/16:0/18:1(9Z)); CL(12:0/14:0/16:0/20:0); CL(12:0/14:0/16:0/20:1(11Z)); CL(12:0/14:0/16:0/20:1(13Z)); CL(12:0/14:0/16:0/22:0); CL(12:0/14:0/16:0/22:1(11Z)); CL(12:0/14:0/16:0/22:1(9Z)); CL(12:0/14:0/16:0/24:0); CL(12:0/14:0/16:0/24:1(11Z)); CL(12:0/14:0/16:0/24:1(9Z)); CL(12:0/14:0/16:0/26:0); CL(12:0/14:0/16:0/26:1(11Z)); CL(12:0/14:0/16:0/26:1(9Z)); CL(12:0/14:0/16:0/28:0); CL(12:0/14:0/16:0/28:1(11Z)); CL(12:0/14:0/16:0/28:1(9Z)); CL(12:0/14:0/16:0/30:0); CL(12:0/14:0/16:1(11Z)/18:0); CL(12:0/14:0/16:1(11Z)/18:1(11Z)); CL(12:0/14:0/16:1(11Z)/18:1(9Z)); CL(12:0/14:0/16:1(11Z)/20:0); CL(12:0/14:0/16:1(11Z)/20:1(11Z)); CL(12:0/14:0/16:1(11Z)/20:1(13Z)); CL(12:0/14:0/16:1(11Z)/22:0); CL(12:0/14:0/16:1(11Z)/22:1(11Z)); CL(12:0/14:0/16:1(11Z)/22:1(9Z)); CL(12:0/14:0/16:1(11Z)/24:0); CL(12:0/14:0/16:1(11Z)/24:1(11Z)); CL(12:0/14:0/16:1(11Z)/24:1(9Z)); CL(12:0/14:0/16:1(11Z)/26:0); CL(12:0/14:0/16:1(11Z)/26:1(11Z)); CL(12:0/14:0/16:1(11Z)/26:1(9Z)); CL(12:0/14:0/16:1(11Z)/28:0); CL(12:0/14:0/16:1(11Z)/28:1(11Z)); CL(12:0/14:0/16:1(11Z)/28:1(9Z)); CL(12:0/14:0/16:1(11Z)/30:0); CL(12:0/14:0/16:1(9Z)/18:0); CL(12:0/14:0/16:1(9Z)/18:1(11Z)); CL(12:0/14:0/16:1(9Z)/18:1(9Z)); CL(12:0/14:0/16:1(9Z)/20:0); CL(12:0/14:0/16:1(9Z)/20:1(11Z)); CL(12:0/14:0/16:1(9Z)/20:1(13Z)); CL(12:0/14:0/16:1(9Z)/22:0); CL(12:0/14:0/16:1(9Z)/22:1(11Z)); CL(12:0/14:0/16:1(9Z)/22:1(9Z)); CL(12:0/14:0/16:1(9Z)/24:0); CL(12:0/14:0/16:1(9Z)/24:1(11Z)); CL(12:0/14:0/16:1(9Z)/24:1(9Z)); CL(12:0/14:0/16:1(9Z)/26:0); CL(12:0/14:0/16:1(9Z)/26:1(11Z)); CL(12:0/14:0/16:1(9Z)/26:1(9Z)); CL(12:0/14:0/16:1(9Z)/28:0); CL(12:0/14:0/16:1(9Z)/28:1(11Z)); CL(12:0/14:0/16:1(9Z)/28:1(9Z)); CL(12:0/14:0/16:1(9Z)/30:0); CL(12:0/14:0/18:0/18:0); CL(12:0/14:0/18:0/18:1(11Z)); CL(12:0/14:0/18:0/18:1(9Z)); CL(12:0/14:0/18:0/20:0); CL(12:0/14:0/18:0/20:1(11Z)); CL(12:0/14:0/18:0/20:1(13Z)); CL(12:0/14:0/18:0/22:0); CL(12:0/14:0/18:0/22:1(11Z))